Flagella basal body P-ring formation protein FlgA (flgA, b1072, UniProt P75933)

Organism: Escherichia coli K-12 MG1655
General function: bacterial-type flagellum organization
Specific function: Involved in the assembly process of the P-ring formation. It may associate with FlgF on the rod constituting a structure essential for the P-ring assembly or may act as a modulator protein for the P-ring assembly.

Gene Ontology
Function: bacterial-type flagellum organization; periplasmic space